Proposed protective effect of MKT under the conditions of oxidative stress through the AMPK signaling pathway and associated downstream factors
Matrikines of Sea Cucumbers: Structure, Biological Activity and Mechanisms of Action. Aleksandr Popov, et al. Int J Mol Sci. 2024 Nov;25(22). PMC11594131, F2

Proposed protective effect of MKT under the conditions of oxidative stress through the AMPK signaling pathway and associated downstream factors. Adapted from Ref. [35]. Abbreviations: ROS/RNS, reactive oxygen and nitrogen species; AMP, 5′ adenosine monophosphate; ATP, 5′ adenosine triphosphate; AMPK, 5′ adenosine monophosphate-activated protein kinase; MKT, matrikines A. japonicus; mtDNA, mitochondrial DNA; NRF-1,2, nuclear transcription factors (NRF-1, NRF-2); OXPHOS, oxidative phosphorylation; PGC, 1α-peroxisome proliferator-activated receptor gamma coactivator 1-alpha; TFAM, mitochondrial transcription factor A

Possible Homo sapiens genes, matched automatically to the figure's text: FAM20C, PRKAA1, PRKAA2, PRKAB1, PRKAB2, PRKAG1, PRKAG2, PRKAG3, PPARGC1A, TFAM, APRT, MFAP1, ATP8A2, NFE2L2, NFE2L1
